UMP biosynthesis via de novo pathway in Brucella abortus (strain 2308)

Class: Pyrimidine metabolism

Sub-pathway: (S)-dihydroorotate from bicarbonate
Step 1 of 3: Carbamoyl phosphate synthase small chain, gene carA (BAB1_1502), UniProt Q2YM22, EC 6.3.5.5
  hydrogencarbonate + L-glutamine + 2 ATP + H2O = carbamoyl phosphate + L-glutamate + 2 ADP + phosphate + 2 H(+) [RHEA:18633]
  L-glutamine + H2O = L-glutamate + NH4(+) [RHEA:15889]
  Function: Small subunit of the glutamine-dependent carbamoyl phosphate synthetase (CPSase). CPSase catalyzes the formation of carbamoyl phosphate from the ammonia moiety of glutamine, carbonate, and phosphate donated by ATP, constituting the first step of 2 biosynthetic pathways, one leading to arginine and/or urea and the other to pyrimidine nucleotides. The small subunit (glutamine amidotransferase) binds and cleaves glutamine to supply the large subunit with the substrate ammonia.
  Evidence for the pathway: by sequence model
Step 2 of 3: Aspartate carbamoyltransferase catalytic subunit, gene pyrB (BAB2_0641), UniProt Q2YKL8, EC 2.1.3.2
  carbamoyl phosphate + L-aspartate = N-carbamoyl-L-aspartate + phosphate + H(+) [RHEA:20013]
  Evidence for the pathway: by sequence model

Sub-pathway: orotate from (S)-dihydroorotate (quinone route)
Step 1 of 1: Dihydroorotate dehydrogenase (quinone), gene pyrD (BAB1_0341), UniProt Q2YPG3, EC 1.3.5.2
  (S)-dihydroorotate + a quinone = orotate + a quinol [RHEA:30187]
  Cofactors: FMN
  Location: Cell membrane; Peripheral membrane protein
  Function: Catalyzes the conversion of dihydroorotate to orotate with quinone as electron acceptor.
  Evidence for the pathway: by sequence model

Sub-pathway: UMP from orotate
Step 1 of 2: Orotate phosphoribosyltransferase, gene pyrE (BAB1_0673), UniProt Q2YN10, EC 2.4.2.10
  orotidine 5'-phosphate + diphosphate = orotate + 5-phospho-alpha-D-ribose 1-diphosphate [RHEA:10380]
  Cofactors: Mg(2+)
  Function: Catalyzes the transfer of a ribosyl phosphate group from 5-phosphoribose 1-diphosphate to orotate, leading to the formation of orotidine monophosphate (OMP).
  Evidence for the pathway: by sequence model
Step 2 of 2: Orotidine 5'-phosphate decarboxylase, gene pyrF (BAB1_2132), UniProt Q2YQU9, EC 4.1.1.23
  orotidine 5'-phosphate + H(+) = UMP + CO2 [RHEA:11596]
  Function: Catalyzes the decarboxylation of orotidine 5'-monophosphate (OMP) to uridine 5'-monophosphate (UMP).
  Evidence for the pathway: by sequence model
